An enzyme

## Reaction
* CTP + 3-deoxy-D-glycero-D-galacto-non-2-ulopyranosonate = diphosphate + CMP-3-deoxy-D-glycero-D-galacto-non-2-ulopyranosonate

## Reactions in KEGG
* CTP + 3-Deoxy-D-glycero-D-galacto-non-2-ulopyranosonate <=> Diphosphate + CMP-3-deoxy-D-glycero-D-galacto-non-2-ulopyranosonate (R11441)

## Substrates
* CTP; 3-deoxy-D-glycero-D-galacto-non-2-ulopyranosonate

## Products
* diphosphate; CMP-3-deoxy-D-glycero-D-galacto-non-2-ulopyranosonate

## Pathways
* O-Antigen nucleotide sugar biosynthesis (map00541)
* Metabolic pathways (map01100)

Name of this enzyme: 3-deoxy-D-glycero-D-galacto-nonulopyranosonate cytidylyltransferase
EC 2.7.7.92
Class: Transferases > Transferring phosphorus-containing groups > Nucleotidyltransferases
Systematic name: CTP:3-deoxy-D-glycero-D-galacto-non-2-ulopyranosonate cytidylyltransferase

## Comment
* The enzyme is part of the biosynthesis pathway of the sialic acid 3-deoxy-D-glycero-D-galacto-non-2-ulopyranosonate (Kdn). Kdn is abundant in extracellular glycoconjugates of lower vertebrates such as fish and amphibians, but is also found in the capsular polysaccharides of bacteria that belong to the Bacteroides genus.

## Orthologs
* N-acylneuraminate/3-deoxy-D-glycero-D-galacto-nononate cytidylyltransferase (CMAS, K21749): human CMAS
* 3-deoxy-D-glycero-D-galacto-nononate cytidylyltransferase (K21750)

## History
* EC 2.7.7.92 created 2016

## References
* Terada T et al. Synthesis of CMP-deaminoneuraminic acid (CMP-KDN) using the CTP:CMP-3-deoxynonulosonate cytidylyltransferase from rainbow trout testis. Identification and characterization of a CMP-KDN synthetase. J Biol Chem 268:2640-8 (1993) PMID:8381411
* Terada T et al. Substrate specificity of rainbow trout testis CMP-3-deoxy-D-glycero-D-galacto-nonulosonic acid (CMP-Kdn) synthetase: kinetic studies of the reaction of natural and synthetic analogues of nonulosonic acid catalyzed by CMP-Kdn synthetase. Eur J Biochem 236:852-5 (1996) PMID:8665905
* Nakata D et al. Molecular cloning of a unique CMP-sialic acid synthetase that effectively utilizes both deaminoneuraminic acid (KDN) and N-acetylneuraminic acid (Neu5Ac) as substrates. Glycobiology 11:685-92 (2001) PMID:11479279
* Tiralongo J et al. The rainbow trout CMP-sialic acid synthetase utilises a nuclear localization signal different from that identified in the mouse enzyme. Glycobiology 17:945-54 (2007) PMID:17580313
* Wang L et al. Human symbiont Bacteroides thetaiotaomicron synthesizes 2-keto-3-deoxy-D-glycero-D- galacto-nononic acid (KDN). Chem Biol 15:893-7 (2008) PMID:18804026
